Variant: LAMC2 mutation
KEGG variant 3918v1, Homo sapiens
Type: Loss of function
Gene: LAMC2  laminin subunit gamma-2 isoform a precursor

[Variations]
mutations; OmimVar: 150292

[Networks]
Integrin signaling (nt06548)

[Diseases]
Epidermolysis bullosa, junctional (H00586)

[References]
Pulkkinen L et al. Mutations in the gamma 2 chain gene (LAMC2) of kalinin/laminin 5 in the junctional forms of epidermolysis bullosa. Nat Genet 6:293-7 (1994) PMID:8012393
Aberdam D et al. Herlitz's junctional epidermolysis bullosa is linked to mutations in the gene (LAMC2) for the gamma 2 subunit of nicein/kalinin (LAMININ-5). Nat Genet 6:299-304 (1994) PMID:8012394
